Organism: Gloeothece citriformis (strain PCC 7424) (Cyanothece sp. (strain PCC 7424))

Sub-pathway: quinolinate from iminoaspartate
Step 1 of 1: Quinolinate synthase, gene nadA (PCC7424_0314), UniProt B7KBV9, EC 2.5.1.72
  iminosuccinate + dihydroxyacetone phosphate => quinolinate + phosphate + 2 H2O + H(+) [RHEA:25888]
  Cofactors: [4Fe-4S] cluster
  Location: Cytoplasm
  Evidence for the pathway: by sequence model

Pathway: NAD(+) biosynthesis (cofactor biosynthesis) in Gloeothece citriformis (strain PCC 7424) (Cyanothece sp. (strain PCC 7424)).
